A compound

## Reactions
  this compound + H2O <=> ROH + D-Mannose (R08613, EC 3.2.1.25)

This compound is beta-D-Mannoside.
KEGG compound C02478
